A drug

Properties:
- Formula: C28H29ClN4S
- Exact mass: 488.1801
- Mol weight: 489.07

Efficacy:
- Platelet activating factor antagonist

Targets:
- PTAFR

Pathways of the targets:
- Neuroactive ligand-receptor interaction (hsa04080)

This drug is Israpafant (JAN/INN).
KEGG drug D02590

Classification:
- Target-based classification of drugs > G Protein-coupled receptors > Rhodopsin family > Platelet activating factor > PTAFR

Cross-references:
- CAS: 117279-73-9
- PubChem: 17396761
- ChEBI: 31736
- LigandBox: D02590
